A compound

[Properties]
Formula: C20H26N2O
Exact mass: 310.2045
Mol weight: 310.43

[Classification]
Phytochemical compounds > Alkaloids > Alkaloids derived from tryptophan and anthranilic acid > Indole alkaloids

This compound is Ibogaine.
KEGG compound C09214

[Cross-references]
CAS: 83-74-9
PubChem: 11405
ChEBI: 5852
KNApSAcK: C00001741
NIKKAJI: J9.327K
